Organism: Streptococcus uberis (strain ATCC BAA-854 / 0140J)

Member: Uronate isomerase, gene uxaC (SUB1203), UniProt B9DSL9, EC 5.3.1.12
  D-glucuronate = D-fructuronate [RHEA:13049]
  aldehydo-D-galacturonate = keto-D-tagaturonate [RHEA:27702]
  Evidence for the pathway: by sequence model
Member: Mannonate dehydratase, gene uxuA (SUB1202), UniProt B9DSL8, EC 4.2.1.8
  D-mannonate = 2-dehydro-3-deoxy-D-gluconate + H2O [RHEA:20097]
  Cofactors: Fe(2+), Mn(2+)
  Function: Catalyzes the dehydration of D-mannonate.
  Evidence for the pathway: by sequence model

Pathway: pentose and glucuronate interconversion (carbohydrate metabolism) in Streptococcus uberis (strain ATCC BAA-854 / 0140J).
